Curated chemical-gene interactions, Comparative Toxicogenomics Database
Organism: Mus musculus

Interactions in context:
- ABCC2 protein results in increased export of the compound (PMID 30102254)

Effects on cell and tissue processes:
- [Dextran Sulfate results in increased signal release] which results in increased secretion of the compound, in Colon, Intestinal Mucosa (PMID 30102254)

Compound: 8-hydroxy-11,12-epoxyeicosa-5,9,14-trienoic acid (MeSH C038243)
